# Pyraclonil
KEGG compound C18613

## Properties
- Formula: C15H15ClN6
- Exact mass: 314.1047
- Mol weight: 314.77

## Classification
- Pesticides > Pesticides > Herbicides > Nitrile herbicides

## Cross-references
- CAS: 158353-15-2
- PubChem: 124489287
- ChEBI: 81866
